Kinetic measurements of one enzymatic reaction
Candida tenuis: aldehyde reductase (EC 1.1.1.21). Source: Structural and functional properties of aldose xylose reductase from the D-xylose-metabolizing yeast Candida tenuis (PMID 11306077).
  - forward direction; pH 7, 25 °C; kcat 26.3 s^-1, Km(Methylglyoxal) 0.0063 M, concentration(NADH) 0.00022 M, kcat/Km(Methylglyoxal) 4175 M^-1 s^-1
Escherichia coli: With NAD(+) or NADP(+) as acceptor (EC 1.1.1), ydjG (P77256). Source: Identification of a novel NADH-specific aldo-keto reductase using sequence and structural homologies (PMID 16813561).
  - forward direction; rate law Substrate inhibition; recombinant; pH 7, 25 °C; Km(NADH) 5.2e-05 ± 2e-06 M, kcat 5.6 ± 0.1 s^-1
  - forward direction; rate law Substrate inhibition; recombinant; pH 7, 25 °C; Km(Methylglyoxal) 0.00181 ± 0.00025 M, kcat 15.7 ± 0.8 s^-1
  - forward direction

Reaction: NADH + H+ + Methylglyoxal <-> NAD+ + Hydroxyacetone (SABIO-RK)
Pathways: Metabolic pathways; Propanoate metabolism
KEGG Reaction: R10718
MetaNetX Reaction: MNXR114036
Rhea Reaction: 35618
MetaCyc Reaction: RXN0-5213